MNXR144487: phosphoglycerate kinase

Reaction: Glyceric acid 1,3-biphosphate (MNXM1364465) + (S)-ADP-beta-S (MNXM165371) = (S)-ATP-beta-S (MNXM165382) + (2R)-3-phosphoglycerate (MNXM727604)
Not balanced or not checked.
Compounds:
- Glyceric acid 1,3-biphosphate (MNXM1364465; chebi:89363), C3H8O10P2, charge 0, SMILES O=C(OP(=O)(O)O)C(O)COP(=O)(O)O
- (S)-ADP-beta-S (MNXM165371; sabiorkM:23776)
- (S)-ATP-beta-S (MNXM165382; sabiorkM:23788)
- (2R)-3-phosphoglycerate (MNXM727604; chebi:58272), C3H4O7P, charge -3, SMILES O=C([O-])[C@H](O)COP(=O)([O-])[O-]
EC numbers: 2.7.2.3 (phosphoglycerate kinase)

The same reaction in each source database:
- SABIO-RK 9709: Glycerate 3-phosphate + (S)-ATP-beta-S = Glycerate 1,3-bisphosphate + (S)-ADP-beta-S
